Cyc1 (MGI:MGI:1913695)
GO-CAM causal activity model. Organism: Mus musculus.

Annotated activities:
- Cyc1 has protein binding; input Ngb [physical interaction: PMID 22079573]
Other statements:
- Cyc1 (located in mitochondrial inner membrane) [high throughput direct assay: PMID 12865426]
- Cyc1 (located in mitochondrion (part of brain)) [high throughput direct assay: PMID 14651853]
- Cyc1 (located in mitochondrion (part of heart)) [high throughput direct assay: PMID 14651853]
- Cyc1 (located in mitochondrion (part of liver)) [high throughput direct assay: PMID 14651853]
- Cyc1 (located in mitochondrion (part of metanephros)) [high throughput direct assay: PMID 14651853]
- Cyc1 (located in mitochondrion) [direct assay: PMID 23093945]